How location governs Toll like receptor signaling
How location governs Toll like receptor signaling. Akanksha Chaturvedi, et al. Traffic. ;10(6):621-628. PMC2741634, Figure 2

TLR4 binds to LPS-MD2 complexes and engages MyD88- TIRAP adaptors at the cell surface leading to activation of early MAP kinase pathway. TLR4-LPS complex is endocytosed through a dynamin-dependent pathway terminating the MyD88-TIRAP signaling. TLR4-LPS complex within the endosome initiates a second phase of signaling by engaging TRAM-TRIF adaptors that leads to the production of interferon-β.

Text mining of the figure suggests these Homo sapiens genes: TLR4, TIRAP, MYD88, TRAF6
